A compound

[Properties]
* Formula: C22H32O8
* Exact mass: 424.2097
* Mol weight: 424.48

[Classification]
* Natural toxins > Fungal toxins > Mycotoxins > Trichothecenes

Name of this compound: HT-2 Toxin
KEGG compound C19952

[Cross-references]
* CAS: 26934-87-2
* PubChem: 135626418
* KNApSAcK: C00012651
